# MRIP-RHOA complex

Organism: Homo sapiens

## Subunits
Myosin phosphatase Rho-interacting protein (MPRIP, UniProt Q6WCQ1). Targets myosin phosphatase to the actin cytoskeleton. Required for the regulation of the actin cytoskeleton by RhoA and ROCK1. Depletion leads to an increased number of stress fibers in smooth muscle cells through stabilization of actin fibers by phosphorylated myosin. Overexpression of MRIP as well as its F-actin-binding region leads to disassembly of stress fibers in neuronal cells.
Transforming protein RhoA (RHOA, UniProt P61586). Regulates a signal transduction pathway linking plasma membrane receptors to the assembly of focal adhesions and actin stress fibers. Involved in a microtubule-dependent signal that is required for the myosin contractile ring formation during cell cycle cytokinesis. Plays an essential role in cleavage furrow formation. Required for the apical junction formation of keratinocyte cell-cell adhesion. Stimulates PKN2 kinase activity. May be an activator of PLCE1. Activated by ARHGEF2, which promotes the exchange of GDP for GTP. Essential for the SPATA13-mediated regulation of cell migration and adhesion assembly and disassembly. The MEMO1-RHOA-DIAPH1 signaling pathway plays an important role in ERBB2-dependent stabilization of microtubules at the cell cortex. It controls the localization of APC and CLASP2 to the cell membrane, via the regulation of GSK3B activity. In turn, membrane-bound APC allows the localization of the MACF1 to the cell membrane, which is required for microtubule capture and stabilization. Regulates a signal transduction pathway linking plasma membrane receptors to the assembly of focal adhesions and actin stress fibers. Involved in a microtubule-dependent signal that is required for the myosin contractile ring formation during cell cycle cytokinesis. Plays an essential role in cleavage furrow formation. Required for the apical junction formation of keratinocyte cell-cell adhesion. May be an activator of PLCE1. Activated by ARHGEF2, which promotes the exchange of GDP for GTP. Essential for the SPATA13-mediated regulation of cell migration and adhesion assembly and disassembly. The MEMO1-RHOA-DIAPH1 signaling pathway plays an important role in ERBB2-dependent stabilization of microtubules at the cell cortex. It controls the localization of APC and CLASP2 to the cell membrane, via the regulation of GSK3B activity. In turn, membrane-bound APC allows the localization of the MACF1 to the cell membrane, which is required for microtubule capture and stabilization (By similarity). Regulates KCNA2 potassium channel activity by reducing its location at the cell surface in response to CHRM1 activation; promotes KCNA2 endocytosis (PubMed:9635436, PubMed:19403695).